One subsystem of Curated model of A. baumannii ATCC 19606 (BioModels MODEL2406250008), a genome-scale metabolic model of Acinetobacter baumannii ATCC 19606 = CIP 70.34 = JCM 6841: 1 reaction and 8 genes.

1. synthesis of hexadecenoyl-[acyl-carrier protein], EC 1.1.1.100, 1.3.1.9, 2.3.1.41, 2.3.1.180, 4.2.1.-
   Acetyl-[acyl-carrier protein] + 7 Malonyl-[acyl-carrier protein] + 13 NADPH => 13 NADP+ + Hexadecenoyl-[acyl-carrier protein] + 7 CO2 + 7 Acyl-carrier protein  (cytoplasm)
   Genes: PROKKA_03462 and PROKKA_00604 and (PROKKA_03267 or PROKKA_02588 or PROKKA_02772 or PROKKA_00377) and PROKKA_00091 and PROKKA_02657

Genes: PROKKA_03462, PROKKA_00604, PROKKA_03267, PROKKA_02588, PROKKA_02772, PROKKA_00377, PROKKA_00091, PROKKA_02657

Subsystem: Fatty acid biosynthesis (hexadecenoic acid